A mathematical model (Homo sapiens)

Compartments: MRC-5 cell (size 1) BTO:0001590

Species
- CycE: initial 9.21798; UniProt P24864 CCNE1. represents Cyclin E
- Cdk2: initial 0.0166736; UniProt P24941 CDK2. represents Cdk2
- CycECdk2: initial 1.36697; UniProt P24941 CDK2; UniProt P24864 CCNE1. represents the CycE/Cdk2 complex
- CycECdk2a: initial 2.28154; UniProt P24941 CDK2; UniProt P24864 CCNE1. represents phosphorylated Cdk2 and dephosphorylated CyclinE1 in a complex
- p21: initial 1; UniProt P38936 CDKN1A. p21 is also known as cyclin-dependent-kinase inhibitor 1
- DNADamageC: initial 0; GO:0000077; GO:0035861. The model uses DNADamageC as a way to quantify DNA damage that can be repaired slowly. Slow repair is mainly attributed to cell cycle checkpoints. It is difficult to annotate this, as it is simply a way to quantify slowly repairable damage and is not a protein nor small molecule species. Thus, it is described with "isPropertyOf" double strand break sites and "hasProperty" DNA damage checkpoint.
- DNADamageS: initial 0; GO:0006302; GO:0035861. The model uses DNADamageS as a way to quantify DNA damage that can be repaired quickly. Fast repair is not well elucidated but could be due to chromatin structure or DNA sequence context. It is difficult to annotate this, as it is simply a way to quantify quickly repairable damage and is not a protein nor small molecule species. Thus, it is described with "isPropertyOf" double strand break sites and "hasProperty" double strand break repair. While double strand break repair applies to both slow and fast repair, the distinction is made by applying cell cycle checkpoint repair to slowly repairabl
- DDR: initial 2.66691; fixed; GO:0042769; GO:0035861. Total DNA damage is the sum of base DNA damage (BASE), slowly repairable damage (DNADamageC), quickly repairable damage (DNADamageS), and unrepairable telomere double strand breaks (TAF)
- p53: initial 1; UniProt P04637 TP53. represents p53

Reactions
1. vb5: (nothing) => CycE
   rate = compartment * Constant_flux__irreversible_0(vb5_v_0)
   GO:0006412, GO:0006351
   CycE is constitutively produced
2. vb6: CycE => (nothing)
   modifier: CycE
   rate = compartment * k6b * CycE
   GO:0043161
   CycE is constitutively degraded
3. vb3: (nothing) => Cdk2
   rate = compartment * Constant_flux__irreversible_0(vb3_v_0)
   GO:0006412, GO:0006351, GO:1904030
   The production of Cdk2 is consititutive in some versions of the model but negatively regulated by p21 in other versions. The "hasProperty: negative regulation of cyclin-dependent kinase activity" annotation is thus only relevant for versions of the model where this negative feedback aspect is included.
4. vb4: Cdk2 => (nothing)
   modifier: Cdk2
   rate = compartment * k4b * Cdk2
   GO:0043161, GO:0032436
   The degradation of Cdk is constitutive in some versions of the model but positively regulated by p21 in other versions. The "hasProperty: positive regulation of proteosome-mediated ubiquitin-dependent degradation" annotation is thus only relevant for versions of the model where p21 regulates the degradation process.
5. vb7 (protein complex formation): CycE + Cdk2 => CycECdk2
   modifiers: CycE, Cdk2
   rate = compartment * vb7_k1_0 * CycE * Cdk2
   Reactome R-HSA-69191
   CycECdk2 complex association
6. vb8 (dissociation): CycECdk2 => CycE + Cdk2
   modifier: CycECdk2
   rate = compartment * k8b * CycECdk2
   GO:1904030
   Surprisingly, there were no more specific annotations for the dissociation of a cyclin-CDK complex.
7. vb1: CycECdk2 => CycECdk2a
   modifiers: p21 (lowers the rate), CycECdk2, CycECdk2a
   rate = compartment * pos__FB_inh_MA_1(CycECdk2, CycECdk2a, p21, vb1_Ki_0, vb1_Kma_0, vb1_Kmb_0, vb1_h_0, vb1_k0_0, vb1_k1_0, vb1_ka_0, vb1_kb_0)
   Reactome R-HSA-188350, GO:1904031, Reactome R-HSA-69562
   CycECdk2 is activated by a CAK. The active form engages in a positive feedback loop, and the activation process can be inhibited by p21.
8. vb2 (phosphorylation): CycECdk2a => CycECdk2
   modifier: CycECdk2a
   rate = compartment * k2b * CycECdk2a
   Reactome R-HSA-69195
   The CycECdk2 complex is deactivated by phosphorylation by Wee1.
9. va3: (nothing) => p53
   modifiers: DDR (raises the rate)
   rate = compartment * mod_1__CF_1(DDR, va3_k_0)
   GO:0006974
   The DDR (DNA damage response) signal influences the accumulation of p53 by preventing its degradation.
10. va2: DNADamageC => (nothing)
   modifier: DNADamageC
   rate = compartment * k1 * DNADamageC
   with k1 = 0.0164994
   GO:0006281, GO:0072432
   Slowly repairable DNA damage is repaired.
11. va1: DNADamageS => (nothing)
   modifier: DNADamageS
   rate = compartment * k1 * DNADamageS
   with k1 = 0.234805
   GO:0006281
   Quickly repairable DNA damage is repaired.
12. va5: (nothing) => p21
   modifiers: p53 (raises the rate)
   rate = compartment * mod_1__CF_2(p53, va5_k_0)
   GO:0006978
   The DDR (DNA damage response) signal influences accumulation of p53 which stimulates transcription of p21.
13. va6: p21 => (nothing)
   modifier: p21
   rate = compartment * k6a * p21
   GO:0043161
   p21 is constitutively deactivated
14. va4: p53 => (nothing)
   modifier: p53
   rate = compartment * k4a * p53
   GO:2001021
   DDR signal is constitutively deactivated

Rules and equations
- Cdk2_T = Cdk2 + CycECdk2 + CycECdk2a
- DNAdamagefoci_0 = Gy * FociPerGy
- Cdk2_Thr160 = CycECdk2 + CycECdk2a
- Fit_Cdk2_Thr160 = (CycECdk2 + CycECdk2a) / (Metabolite_5_0 + Metabolite_7_0)
- Fit_Cdk2_T = (Cdk2 + CycECdk2 + CycECdk2a) / (Metabolite_3_0 + Metabolite_5_0 + Metabolite_7_0)
- Fit_CycE_T = (CycECdk2 + CycECdk2a + CycE) / (Metabolite_5_0 + Metabolite_7_0 + Metabolite_1_0)
- CycE_T = CycECdk2 + CycECdk2a + CycE
- Fit_Cdk2a = CycECdk2a / Metabolite_7_0
- DDR = BaseDNAdamage + DNADamageC + DNADamageS + TAF

Functions
- Constant_flux__irreversible_0(v) = v
- mod_1__CF_1(DDR, va3_k_0) = va3_k_0 * DDR
- pos__FB_inh_MA_1(CycECdk2, CycECdk2a, p21, vb1_Ki_0, vb1_Kma_0, vb1_Kmb_0, vb1_h_0, vb1_k0_0, vb1_k1_0, vb1_ka_0, vb1_kb_0) = CycECdk2 * (vb1_k0_0 + vb1_k1_0 * 2 * vb1_ka_0 * CycECdk2a * vb1_Kmb_0 / (vb1_kb_0 - vb1_ka_0 * CycECdk2a + vb1_kb_0 * vb1_Kma_0 + vb1_ka_0 * CycECdk2a * vb1_Kmb_0 + ((vb1_kb_0 - vb1_ka_0 * CycECdk2a + vb1_kb_0 * vb1_Kma_0 + vb1_ka_0 * CycECdk2a * vb1_Kmb_0)^2 - 4 * (vb1_kb_0 - vb1_ka_0 * CycECdk2a) * vb1_ka_0 * CycECdk2a * vb1_Kmb_0)^(1 / 2))) / (1 + (vb1_Ki_0 * p21)^vb1_h_0)
- mod_1__CF_2(p53, va5_k_0) = va5_k_0 * p53

Parameters
CycECdk2a_0 = 2.28154; CycECdk2_0 = 1.36697; Cdk2_0 = 0.0166736; CycE_0 = 9.21798; Gy = 0; prop_C = 0.0905648; FociPerGy = 28.9678; k_TAF = 0.973822; TAF = 0.506228; BaseDNAdamage = 2.16068; k4b = 5987.91; k6b = 1.08477
k8b = 1.12436; k2b = 2.43595; k6a = 193.258; k4a = 0.0146005; vb3_v_0 (vb3_v) = 99.84; vb5_v_0 (vb5_v) = 9.99936; vb7_k1_0 (vb7_k1) = 10; vb1_k0_0 (vb1_k0) = 0.10249; vb1_k1_0 (vb1_k1) = 4.00486; vb1_ka_0 (vb1_ka) = 3.40431; vb1_Kmb_0 (vb1_Kmb) = 0.00842472; vb1_kb_0 (vb1_kb) = 0.324616
vb1_Kma_0 (vb1_Kma) = 0.00114392; vb1_Ki_0 (vb1_Ki) = 0.394586; vb1_h_0 (vb1_h) = 4.93142; va5_k_0 (va5_k) = 193.258; va3_k_0 (va3_k) = 0.00547468; Metabolite_3_0 (Initial for Cdk2) = 0.0166736; Metabolite_5_0 (Initial for CycECdk2) = 1.36697; Metabolite_7_0 (Initial for CycECdk2a) = 2.28154; Metabolite_1_0 (Initial for CycE) = 9.21798; ModelValue_9_0 (Initial for TAF) = 0.506228

Initial assignments
- CycE = CycE_0
- Cdk2 = Cdk2_0
- CycECdk2 = CycECdk2_0
- CycECdk2a = CycECdk2a_0
- k4b = vb3_v_0 / Cdk2
- k6b = vb5_v_0 / CycE
- k8b = vb7_k1_0 * Cdk2 * CycE / CycECdk2
- k2b = CycECdk2 * (vb1_k0_0 + vb1_k1_0 * 2 * vb1_ka_0 * CycECdk2a * vb1_Kmb_0 / (vb1_kb_0 - vb1_ka_0 * CycECdk2a + vb1_kb_0 * vb1_Kma_0 + vb1_ka_0 * CycECdk2a * vb1_Kmb_0 + ((vb1_kb_0 - vb1_ka_0 * CycECdk2a + vb1_kb_0 * vb1_Kma_0 + vb1_ka_0 * CycECdk2a * vb1_Kmb_0)^2 - 4 * (vb1_kb_0 - vb1_ka_0 * CycECdk2a) * vb1_ka_0 * CycECdk2a * vb1_Kmb_0)^(1 / 2))) / (1 + (vb1_Ki_0 * p21)^vb1_h_0) / CycECdk2a
- k6a = va5_k_0 * p53 / p21
- k4a = va3_k_0 * DDR / p53
- Metabolite_3_0 = Cdk2
- Metabolite_5_0 = CycECdk2
- Metabolite_7_0 = CycECdk2a
- Metabolite_1_0 = CycE
- ModelValue_9_0 = TAF

Events
- DNADamage: when time > 0, set TAF = ModelValue_9_0 + k_TAF * Gy^(1 / 2), DNADamageC = prop_C * DNAdamagefoci_0, DNADamageS = (1 - prop_C) * DNAdamagefoci_0

This is Kollarovic2016 - Cell fate decision at G1-S transition (BioModels BIOMD0000000632).

Organism: Homo sapiens
Publication: PMID 26830321
Annotated as: GO:0007050, GO:0006281, GO:2000772

Kollarovic2016 - Cell fate decision at G1-S transition
This model is described in the article:
To senesce or not to senesce: how primary human fibroblasts decide their cell fate after DNA damage.
Kollarovic G, Studencka M, Ivanova L, Lauenstein C, Heinze K, Lapytsko A, Talemi SR, Figueiredo AS, Schaber J.
Aging (Albany NY) 2016 Jan;
Abstract:
Excessive DNA damage can induce an irreversible cell cycle arrest, called senescence, which is generally perceived as an important tumour-suppressor mechanism. However, it is unclear how cells decide whether to senesce or not after DNA damage. By combining experimental data with a parameterized mathematical model we elucidate this cell fate decision at the G1-S transition. Our model provides a quantitative and conceptually new understanding of how human fibroblasts decide whether DNA damage is beyond repair and senesce. Model and data imply that the G1-S transition is regulated by a bistable hysteresis switch with respect to Cdk2 activity, which in turn is controlled by the Cdk2/p21 ratio rather than cyclin abundance. We experimentally confirm the resulting predictions that to induce senescence i) in healthy cells both high initial and elevated background DNA damage are necessary and sufficient, and ii) in already damaged cells much lower additional DNA damage is sufficient. Our study provides a mechanistic explanation of a) how noise in protein abundances allows cells to overcome the G1-S arrest even with substantial DNA damage, potentially leading to neoplasia, and b) how accumulating DNA damage with age increasingly sensitizes cells for senescence.